Pathway figure: Putative mechanisms of TRIB3-mediated AKT signaling inhibition
Paper: Tribbles Pseudokinase 3 Regulation and Contribution to Cancer. Bojana Stefanovska, et al. Cancers (Basel). 2021 Apr;13(8):1822. PMC8070086, Figure 6
Automatic matches of the figure's words to Homo sapiens gene names (unchecked): TRIB3, MLST8, RICTOR, MTOR, PDK1, BAD

Caption: Putative mechanisms of TRIB3-mediated AKT signaling inhibition. Red circle = phosphorylation. (A) Activated signaling pathway in absence of TRIB3. (B) Partial inhibition of the signaling pathway in the presence of TRIB3.
